N-Cyclopropylmelamine: biotransformation pathway (enviPath, EAWAG-BBD)

N-cyclopropylmelamine (also known as cyromazine), a triazine compound, is an insect growth regulator (IGR) insecticide that is effective against Drosophila melanogaster. Trizine-based compounds are among the most commonly used herbicides and insecticides in the United States and can be a pollutant of runoff water. Pseudomonas sp. A degrades N-cyclopropylmelamine by deaminating the two amino groups, followed by deamination of the N-cyclopropyl group, to form cyanuric acid ([http://www.ncbi.nlm.nih.gov/pubmed/6477516|Cook et al., 1984]).